# The Catenane Anion Transporter (CAT) Family (TC 2.B.117)

Transporter Classification Database family. Class 2: Electrochemical Potential-driven Transporters; subclass 2.B: Nonribosomally synthesized porters.

The Catenane Anion Transporter (CAT) Family The first examples of [2]catenanes capable of selective anion transport across a lipid bilayer have been reported (Tay et al. 2023). The neutral halogen bonding (XB) [2]catenanes were prepared via a chloride template-directed strategy in an unprecedented demonstration of using XB∙∙∙anion interactions to direct catenane assembly from all-neutral components. Anion binding experiments in aqueous-organic solvent media revealed strong halide over oxoanion selectivity, and a marked enhancement in the chloride and bromide affinities of the catenanes relative to their constituent macrocycles. The catenanes displayed an anti-Hofmeister binding preference for bromide over the larger iodide anion, illustrating the efficacy of employing sigma-hole interactions in conjunction with the mechanical bond effect to tune receptor selectivity. Transmembrane anion transport studies conducted in POPC LUVs revealed that the catenanes were more effective anion transporters than the constituent macrocycles, with high chloride over hydroxide selectivity, which is critical to potential therapeutic applications of anionophores. Remarkably these outperformed existing acyclic halogen bonding anionophores with regards to this selectivity. Record chloride over nitrate anion transport selectivity was also observed. This represents a rare example of the direct translation of intrinsic anion binding affinities to anion transport behaviour, and demonstrates the key role of the catenane mechanical bond effect for enhanced anion transport selectivity.